neuron navigator 3
KEGG ortholog K23919
Symbol: NAV3

[Diseases]
  Mycosis fungoides (H01463)
  Neurodevelopmental disorder with dysmorphic facies (H02535)

[Functional classification]
  KEGG Orthology (KO) > Brite Hierarchies > Protein families: signaling and cellular processes > Cytoskeleton proteins
  Cytoskeleton proteins > Eukaryotic cytoskeleton proteins > Microtubules > Tubulin-binding proteins > Microtubule-associated proteins (MAPs)

[Genes in model organisms]
  Homo sapiens (human): NAV3
  Mus musculus (house mouse): Nav3
  Rattus norvegicus (rat): Nav3
  Danio rerio (zebrafish): nav3

[References]
  Maes T et al. Neuron navigator: a human gene family with homology to unc-53, a cell guidance gene from Caenorhabditis elegans. Genomics 80:21-30 (2002) doi:10.1006/geno.2002.6799
